Complex: SMN-PolII-RHA complex
Species: Homo sapiens
Database: CORUM
Description: Physical association between the Survival Motor Neuron (SMN) complex, RNA polymerase II (pol II), snRNPs and RNA helicase A (RHA) suggest a role for the SMN complex in the assembly of the pol II transcription/processing machinery. SMN localizes both in the cytoplasm and in gems, nuclear bodies similar in size and number to coiled bodies (Cajal bodies) and often associated with them.
Functions: RNA binding; nucleus; cytoplasm; RNA splicing; RNA biosynthetic process; protein-containing complex assembly
Disease: Spinal muscular atrophy (SMA)
Cell line: HeLa cells
Purification: coimmunoprecipitation
Reference: PMID 11149922

Subunits (10):
- DDX20 (DEAD-box helicase 20): Probable ATP-dependent RNA helicase DDX20
- DHX9 (DExH-box helicase 9): ATP-dependent RNA helicase A
- GEMIN2 (gem nuclear organelle associated protein 2): Gem-associated protein 2
- GEMIN4 (gem nuclear organelle associated protein 4): Gem-associated protein 4
- GTF2B (general transcription factor IIB): Transcription initiation factor IIB
- POLR2A (RNA polymerase II subunit A): DNA-directed RNA polymerase II subunit RPB1
- SNRPB (small nuclear ribonucleoprotein polypeptides B and B1): Small nuclear ribonucleoprotein-associated proteins B and B'
- SNRPB2 (small nuclear ribonucleoprotein polypeptide B2): U2 small nuclear ribonucleoprotein B''
- SNRPN (small nuclear ribonucleoprotein polypeptide N): Small nuclear ribonucleoprotein-associated protein N
- TBP (TATA-box binding protein): TATA-box-binding protein
